uchl5 (ZFIN:ZDB-GENE-040426-2051)
Organism: Danio rerio
Type: Gene Ontology causal activity model

Annotated activities:
- uchl5 acts causally upstream of or within cranial skeletal system development [mutant phenotype: PMID 28450118]